1-(9Z,12Z-octadecadienoyl)-sn-glycero-3-phosphoethanolamine (cpd25198) in ModelSEED biochemistry

formula C23H44NO7P, charge 0, mass 491.0; SMILES CCCCC/C=C\C/C=C\CCCCCCCC(=O)OC[C@@H](O)COP(=O)([O-])OCC[NH3+]; InChIKey DBHKHNGBVGWQJE-USWSLJGRSA-N

Synonyms: 1-(linoleoyl)-sn-glycero-3-phosphoethanolamine; 1-18:2-2-lysophosphatidylethanolamine; 1-18:2-lysoPE; 1-18:2-lysophosphatidylethanolamine; 1-linoleoyl-GPE (18:2) zwitterion; 1-linoleoyl-GPE zwitterion; 1-linoleoylglycerophosphoethanolamine; 2-azaniumylethyl (2R)-2-hydroxy-3-[(9Z,12Z)-octadeca-9,12-dienoyloxy]propyl phosphate

MetaCyc CPD-8356; ChEBI 133732

Formed in:
- H2O [inside] + ATP [inside] + 1-(9Z,12Z-octadecadienoyl)-sn-glycero-3-phosphoethanolamine [inside] => ADP [inside] + Phosphate [inside] + H+ [inside] + 1-(9Z,12Z-octadecadienoyl)-sn-glycero-3-phosphoethanolamine [outside] (rxn18289, EC 3.6.3.1)
- 1,2-(9Z,12Z-octadecadienoyl)-sn-glycero-3-phosphoethanolamine + 1-14:0-2-lysophosphatidylcholine <=> 1-(9Z,12Z-octadecadienoyl)-sn-glycero-3-phosphoethanolamine + 1-tetradecanoyl-2-(9Z,12Z-octadecadienoyl)-sn-glycero-3-phosphocholine (rxn56351)